Relations of Homo sapiens SNAR-C4 in Comparative Toxicogenomics Database, through Pathway Commons

SNAR-C4 is affected by methylisothiazolinone [PMID 31629900].